Pathway figure: TARGETING INFLAMMATION IN METABOLIC SYNDROME
Paper: PMC6800061
